ZDB-PUB-200521-4
Organism: Danio rerio
Type: Gene Ontology causal activity model

Activities:
1. activity of tardbpb [mutant phenotype: PMID 32429483]
   is causally upstream of or within step 2 (regulation of RNA splicing) [mutant phenotype: PMID 32429483]

2. regulation of RNA splicing
   input: neflb [PMID 32429483]

Gene products: neflb, tardbpb